L-threonine biosynthesis in Salmonella agona (strain SL483)

Class: Amino-acid biosynthesis

Sub-pathway: L-threonine from L-aspartate
Step 4 of 5: Homoserine kinase, gene thrB (SeAg_B0003), UniProt B5F6C2, EC 2.7.1.39
  L-homoserine + ATP = O-phospho-L-homoserine + ADP + H(+) [RHEA:13985]
  Location: Cytoplasm
  Function: Catalyzes the ATP-dependent phosphorylation of L-homoserine to L-homoserine phosphate.
  Evidence for the pathway: by sequence model
